MNXR99453: Fatty acid electroneutral transport

Reaction: Na(+) [side 1] + eicosanoate [side 1] = Na(+) [side 2] + eicosanoate [side 2]
Mass and charge balanced. Transport between compartments.
Compounds:
- Na(+) (MNXM27; chebi:29101), Na, charge 1, SMILES [Na+]
- eicosanoate (MNXM2976; chebi:32360), C20H39O2, charge -1, SMILES CCCCCCCCCCCCCCCCCCCC(=O)[O-]

The same reaction in each source database:
- BiGG FATP4t (Fatty acid electroneutral transport): Sodium [extracellular] + Arachidic acid [extracellular] = Sodium [cytosol] + Arachidic acid [cytosol]
- VMH FATP4t: Sodium [cytosol] + arachidate [cytosol] => Sodium [extracellular] + arachidate [extracellular]
